# PdxR3 regulon

Organism: Streptomyces avermitilis MA-4680
Source: RegPrecise 3
Regulator type: Transcription factor
Size: 4 genes in 4 operons
Method: comparative genomics reconstruction; positions are relative to the first gene's start codon

Regulated operons:
- COG2364. Site: GAACCAGCCTAGCCAATCTGGCTA at -129 (score 3.8). Genes: COG2364 (SAV_7578): Predicted membrane protein.
- pdxR3. Site: TAGCCAGATTGGCTAGGCTGGTTC at -25 (score 3.8). Genes: pdxR3 (SAV_980): Transcriptional regulator, GntR/MocR family.
- pdxR3. Site: TGGCCAATTCCGGGAAGGTGGACT at -31 (score 5.5). Genes: pdxR3 (SAV_6928): Transcriptional regulator, GntR/MocR family.
- COG2364. Site: AGTCCACCTTCCCGGAATTGGCCA at 9 (score 5.5). Genes: COG2364 (SAV_6929): Predicted membrane protein.

Biological process: Pyridoxine/pyridoxal homeostasis
Regulator family: GntR/MocR
Regulator locus tag: SAV_980, SAV_6928
Regulog: PdxR3 - Streptomycetaceae
